Citric Acid Cycle in Synechocystis sp. PCC 6803
Subsystem of iSynCJ816, a genome-scale metabolic model of Synechocystis sp. PCC 6803. It holds 6 reactions and 7 genes.
The model file names no subsystems; reactions are grouped by the subsystem or pathway that their identifiers have in BiGG, VMH, KEGG or MetaCyc, so a group may be only a fragment of its pathway.

1. Isocitrate dehydrogenase (NADP), EC 1.1.1.42
   Isocitrate + NADP+ → 2-Oxoglutarate + CO2 + NADPH  (cytosol)
   Genes: SGL_RS03210

2. 2 oxoglutarate decarboxylase, EC 4.1.1.71
   2-Oxoglutarate + H+ → CO2 + Succinic semialdehyde  (cytosol)
   Genes: SGL_RS09150

3. Fumarase, EC 4.2.1.2
   Fumarate + H2O ⇌ L-Malate  (cytosol)
   Genes: fumC [SGL_RS13465]

4. Malate dehydrogenase, EC 1.1.1.37, 1.1.1.299
   L-Malate + NAD+ ⇌ H+ + NADH + Oxaloacetate  (cytosol)
   Genes: mdh [SGL_RS14885]

5. Citrate synthase, EC 2.3.3.16, 2.3.3.1, 2.3.3.3
   Acetyl-CoA + H2O + Oxaloacetate → Citrate + CoA + H+  (cytosol)
   Genes: SGL_RS13790

6. Succinyl-CoA synthetase (ADP-forming), EC 6.2.1.5
   ATP C10H12N5O13P3 + CoA + Succinate ⇌ ADP C10H12N5O10P2 + Phosphate + Succinyl-CoA  (cytosol)
   Genes: SGL_RS03770 and SGL_RS11225

Genes: SGL_RS09150, mdh, SGL_RS03210, fumC, SGL_RS03770, SGL_RS11225, SGL_RS13790